L-ascorbate biosynthesis via UDP-alpha-D-glucuronate pathway in Xenopus laevis (African clawed frog)

Class: Cofactor biosynthesis

Sub-pathway: L-ascorbate from UDP-alpha-D-glucuronate
Step 3 of 4: Regucalcin, gene rgn, UniProt Q9I922, EC 3.1.1.17
  D-glucono-1,5-lactone + H2O = D-gluconate + H(+) [RHEA:10440]
  Cofactors: Zn(2+), Mn(2+), Ca(2+), Mg(2+)
  Location: Cytoplasm
